Subunit: IGHA1
Organism: Homo sapiens

Complexes listed under this subunit:
- IGHA1 x2, FCAR x2 [PDB; PDB:1ow0]
- IGHA1 x2 [PDB; PDB:9r2e, PDB:2qej, PDB:1iga]
- IgA1 - Ig lambda 7 immunoglobulin complex, constant regions: IGLC7 x2, IGHA1 x2 [ComplexPortal; PMID 14755292, 20176268]
- IgA1 - Ig lambda 6 immunoglobulin complex, constant regions: IGHA1 x2, IGLC6 x2 [ComplexPortal; PMID 14755292, 20176268]
- IgA1 - Ig lambda 1 immunoglobulin complex, constant regions: IGHA1 x2, IGLC1 x2 [ComplexPortal; PMID 14755292, 20176268]